Organism: Listeria innocua serovar 6a (strain ATCC BAA-680 / CLIP 11262)

Sub-pathway: L-methionine from L-homocysteine (MetE route)
Step 1 of 1: 5-methyltetrahydropteroyltriglutamate--homocysteine methyltransferase, gene metE (lin1789), UniProt Q92AX9, EC 2.1.1.14
  5-methyltetrahydropteroyltri-L-glutamate + L-homocysteine = tetrahydropteroyltri-L-glutamate + L-methionine [RHEA:21196]
  Cofactors: Zn(2+)
  Evidence for the pathway: by sequence model

Sub-pathway: O-acetyl-L-homoserine from L-homoserine
Step 1 of 1: Homoserine O-acetyltransferase, gene metXA (lin0603), UniProt Q92E58, EC 2.3.1.31
  L-homoserine + acetyl-CoA = O-acetyl-L-homoserine + CoA [RHEA:13701]
  Location: Cytoplasm
  Evidence for the pathway: by sequence model

Pathway: L-methionine biosynthesis via de novo pathway (amino-acid biosynthesis) in Listeria innocua serovar 6a (strain ATCC BAA-680 / CLIP 11262).
